# 4-(2-aminoethyl)-1,2-benzenediol:oxygen oxidoreductase(deaminating)(flavin-containing)
KEGG reaction R04300

Equation
Dopamine + H2O + Oxygen <=> 3,4-Dihydroxyphenylacetaldehyde + Ammonia + Hydrogen peroxide

Compounds
  H2O (C00001, H2O)
  Oxygen (C00007, O2)
  Ammonia (C00014, NH3)
  Hydrogen peroxide (C00027, H2O2)
  Dopamine (C03758, C8H11NO2)
  3,4-Dihydroxyphenylacetaldehyde (C04043, C8H8O3)

Substrate-product pairs
  Dopamine / 3,4-Dihydroxyphenylacetaldehyde (RC00062)
  Oxygen / Hydrogen peroxide (RC02755)

Pathways
  Tyrosine metabolism (map00350)
  Isoquinoline alkaloid biosynthesis (map00950)
  Metabolic pathways (map01100)
  Biosynthesis of secondary metabolites (map01110)

Enzymes
  primary-amine oxidase (EC 1.4.3.21)
  monoamine oxidase (EC 1.4.3.4)
  1.4.99.5 glycine dehydrogenase (cyanide-forming) (EC 1.4.9.2)
  (EC 1.4.3.-)

Orthologs
  monoamine oxidase (MAO, aofH, K00274): human MAOA, MAOB
  primary-amine oxidase (AOC3, AOC2, K00276): human AOC2, AOC3; Arabidopsis AT1G31670, AT1G31690, AT1G31710, CuAO1, AT2G42490, AT3G43670, AT4G12290, AO1; E. coli tynA
  aralkylamine dehydrogenase light chain (aauA, K13371)
  aralkylamine dehydrogenase heavy chain (aauB, K13372)
  tyramine oxidase subunit A (tynA, K25271)
  tyramine oxidase subunit B (tynB, K25272)

Cross-references
  RHEA: 27949
